microRNA: mmu-miR-1946b
Species: Mus musculus
Database: miRTarBase
Content: experimentally tested microRNA to target interactions; genes are those of the organism named

Weak evidence from HITS-CLIP, PMID 19536157 (1):
Il17ra

Weak evidence from HITS-CLIP, PMID 21258322 (15):
B4galnt2, Bloc1s3, Cnnm3, Ift56, Mapre1, Nif3l1, Rab11b, Sema4b, Sgk3, Slc35e2, Smco1, Tnfrsf10b, Trim36, Wipf2, Zfp830

Weak evidence from HITS-CLIP, PMID 25083871 (1):
Dnase2a
